Organism: Mus musculus

Ligands in cell-cell communication lists:
- Ccl11 (Eotaxin): listed by Baccin 2020, Cain 2020, CellChatDB v2, CellTalkDB, ConnectomeDB2025, LIANA mouse consensus, NicheNet v1, OmniPath ligrecextra, Skelly 2018; CCL signalling; secreted signaling; inferred from the human pair; stimulation; Chemokine; secreted ligand; curators' verdict: incorrect; PMID 26740381, 9405404, 25297873, 22633458, 9364936, 16189514, 10699158
- Ccl2 (C-C motif chemokine 2): listed by Baccin 2020, Cain 2020, CellChatDB v2, CellTalkDB, ConnectomeDB2025, LIANA mouse consensus, NicheNet v1, Skelly 2018, Yuzwa 2016; CCL signalling; secreted signaling; inferred from the human pair; Chemokine; secreted ligand; curators' verdict: scavenger; PMID 26740381, 10699158, 24218476, 9405404, 24890717
- Ccl28 (C-C motif chemokine 28): listed by Baccin 2020, Cain 2020, CellTalkDB, ConnectomeDB2025, LIANA mouse consensus, NicheNet v1, OmniPath ligrecextra, Skelly 2018, Yuzwa 2016; predicted; stimulation; Chemokine; secreted ligand; curators' verdict: not expressed; PMID 28843907, 10781587
- Ccl4 (C-C motif chemokine 4): listed by Baccin 2020, Cain 2020, CellChatDB v2, CellTalkDB, ConnectomeDB2025, LIANA mouse consensus, NicheNet v1, OmniPath ligrecextra, Skelly 2018; CCL signalling; secreted signaling; inferred from the human pair; Chemokine; secreted ligand; curators' verdict: incorrect; PMID 26740381, 9139699, 9324304, 9405404, 22633458, 29637711, 10699158
- Ccl25 (C-C motif chemokine 25): listed by Baccin 2020, Cain 2020, CellTalkDB, LIANA mouse consensus, NicheNet v1, OmniPath ligrecextra, Skelly 2018, Yuzwa 2016; predicted; stimulation; Chemokine; secreted ligand; curators' verdict: incorrect; PMID 23152546, 10706668
- Ccl5 (C-C motif chemokine 5): listed by Baccin 2020, Cain 2020, CellChatDB v2, CellTalkDB, ConnectomeDB2025, LIANA mouse consensus, NicheNet v1, Skelly 2018; CCL signalling; secreted signaling; inferred from the human pair; Chemokine; secreted ligand; curators' verdict: incorrect; PMID 26740381, 10699158, 24218476, 25297873, 9405404
- Ccl22 (C-C motif chemokine 22): listed by Baccin 2020, CellChatDB v2, CellTalkDB, ConnectomeDB2025, LIANA mouse consensus, NicheNet v1, OmniPath ligrecextra; CCL signalling; secreted signaling; inferred from the human pair; predicted; Chemokine; secreted ligand; curators' verdict: scavenger; PMID 26740381, 15067078, 10699158, 25297873, 22633458, 29637711
- Ccl3 (C-C motif chemokine 3): listed by Baccin 2020, Cain 2020, CellChatDB v2, CellTalkDB, ConnectomeDB2025, NicheNet v1, OmniPath ligrecextra; CCL signalling; secreted signaling; inferred from the human pair; predicted; Chemokine; secreted ligand; curators' verdict: incorrect; PMID 26740381, 9139699, 14723600, 9405404, 10364178, 22633458, 25297873, 29637711, 10699158
- Ccl7 (C-C motif chemokine 7): listed by Baccin 2020, Cain 2020, ConnectomeDB2025, NicheNet v1, OmniPath ligrecextra, Skelly 2018, Yuzwa 2016; inferred from the human pair; stimulation; Chemokine; secreted ligand; curators' verdict: incorrect; PMID 9405404, 22633458, 9364936, 16189514, 25297873, 10699158, 26740381
- Ccl17 (C-C motif chemokine 17): listed by Baccin 2020, CellChatDB v2, CellTalkDB, ConnectomeDB2025, LIANA mouse consensus, NicheNet v1; CCL signalling; secreted signaling; inferred from the human pair; predicted; Chemokine; secreted ligand; curators' verdict: scavenger; PMID 26740381, 15067078, 10699158, 25297873, 29469612
- Ccl19 (C-C motif chemokine 19): listed by Baccin 2020, Cain 2020, NicheNet v1, OmniPath ligrecextra, Yuzwa 2016; predicted; stimulation; Chemokine; secreted ligand; curators' verdict: incorrect; PMID 10706668, 16189514
- Ccl21a (C-C motif chemokine 21a): listed by Baccin 2020, Cain 2020, CellTalkDB, NicheNet v1, OmniPath ligrecextra; predicted; stimulation; Chemokine; secreted ligand; curators' verdict: incorrect; PMID 10706668, 16713569
- Ccl12 (C-C motif chemokine 12): listed by Baccin 2020, LIANA mouse consensus, NicheNet v1, OmniPath ligrecextra; Chemokine; secreted ligand; curators' verdict: not expressed; PMID 9405404, 22633458, 9364936, 16189514, 10699158, 26740381
- Ccl24 (C-C motif chemokine 24): listed by CellChatDB v2, CellTalkDB, LIANA mouse consensus; CCL signalling; secreted signaling; PMID 26740381, 10699158
- Ccl27a: listed by Baccin 2020, CellTalkDB, Yuzwa 2016; Cytokine; secreted ligand; curators' verdict: incorrect; PMID 10725697, 11821900, 10725696
- Ccl8 (C-C motif chemokine 8): listed by Cain 2020, ConnectomeDB2025, NicheNet v1; inferred from the human pair; PMID 9405404
- Cxcl13 (C-X-C motif chemokine 13): listed by Cain 2020, Ding 2016, Yuzwa 2016
- Ccl21b (C-C motif chemokine 21b): listed by LIANA mouse consensus, OmniPath ligrecextra; stimulation; PMID 10706668, 16713569
- Gm13306: listed by LIANA mouse consensus, NicheNet v1; predicted
- A0A0R4J0X6: listed by OmniPath ligrecextra; PMID 10725696, 10725697, 11821900
- App (Amyloid-beta precursor protein): listed by NicheNet v1; predicted
- CCL21: listed by Yuzwa 2016
- Ccl13: listed by Baccin 2020; secreted ligand; curators' verdict: scavenger
- Ccl26: listed by CellChatDB v2; CCL signalling; secreted signaling; PMID 26740381
- Ccl27 (C-C motif chemokine 27): listed by OmniPath ligrecextra; PMID 10725696, 10725697, 11821900
- Ccl27b: listed by LIANA mouse consensus
- Cxcl10 (C-X-C motif chemokine 10): listed by ConnectomeDB2025; PMID 33801414
- Cxcl12 (Stromal cell-derived factor 1): listed by Yuzwa 2016
- Gm2023: listed by LIANA mouse consensus
- Gm2506: listed by LIANA mouse consensus
- LOC100861978: listed by LIANA mouse consensus

Receptor: Ackr2
Protein name: Atypical chemokine receptor 2